EC 3.4.21.109: matriptase (BRENDA) (part 5 of 8)
Reaction: cleaves various synthetic substrates with Arg or Lys at the P1 position and prefers small side-chain amino acids, such as Ala and Gly, at the P2 position

Milner, J.M.; Patel, A.; Davidson, R.K.; Swingler, T.E.; Desilets, A.; Young, D.A.; Kelso, E.B.; Donell, S.T.; Cawston, T.E.; Clark, I.M.; Ferrell, W.R.; Plevin, R.; Lockhart, J.C.; Leduc, R.; Rowan, A.D. Matriptase is a novel initiator of cartilage matrix degradation in osteoarthritis (2010), Arthritis Rheum., 62, 1955-1966.
Organisms: Homo sapiens
Natural substrates and products: pro matrix metalloproteinase 1 + H2O -> ? (matriptase activates pro-matrix metalloproteinase-1 and processes pro-matrix metalloproteinase-3 to its fully active form); pro matrix metalloproteinase 3 + H2O -> ? (matriptase activates pro-matrix metalloproteinase-1 and processes pro-matrix metalloproteinase-3 to its fully active form)
Function: physiological function (exogenous matriptase significantly enhances cytokine-stimulated cartilage collagenolysis, while matriptase alone causes significant collagenolysis from osteoarthritis cartilage, which is metalloproteinase-dependent. Matriptase also induces metalloproteinase-1, -3, -13 gene expression. Synovial perfusion data confirm that matriptase activates proteinase activated receptor-2, and matriptase-dependent enhancement of collagenolysis from osteoarthritis cartilage is blocked by proteinase activated receptor-2 inhibition)
Expression: up-regulated (matriptase gene expression is significantly elevated in patients with osteoarthritis cartilage compared with patients with fracture to the neck of the femur cartilage)
Source tissue: cartilage (amtripase gene expression in femoral head cartilage is analyzed)
Names used: matriptase

Owen, K.A.; Qiu, D.; Alves, J.; Schumacher, A.M.; Kilpatrick, L.M.; Li, J.; Harris, J.L.; Ellis, V. Pericellular activation of hepatocyte growth factor by the transmembrane serine proteases matriptase and hepsin, but not by the membrane-associated protease uPA (2010), Biochem. J., 426, 219-228.
Organisms: Homo sapiens
Natural substrates and products: pro-HGF + H2O -> ? (matriptase is an efficient activator of hepatocyte growth factor)
Inhibitors (-): CJ-730 (3-amidinophenylalanine-based inhibitor CJ-730, completely inhibits pro-HGF activation in PC3 cells)
Ki: 0.00004 mM for CJ-730 (3-amidinophenylalanine-based inhibitor CJ-730)
IC50: 5 mM for CJ-730 (3-amidinophenylalanine-based inhibitor CJ-730: although CJ-730 completely inhibits pro-HGF activation in PC3 cells, the IC50 value is determined to be 100fold above the Ki value. This discrepancy suggests that the inhibitory effect is possibly due to non-specific inhibition of proteases other than matriptase)
Function: malfunction (matriptase expression down-regulated with matriptase-targeting siRNA effectively abolishes pro-HGF activation); physiological function (matriptase efficiently activates hepatocyte growth factor)
Source tissue: DU-145 cell (expression determined by quantitative RT-PCR); LNCaP cell (expression determined by quantitative RT-PCR); PC-3 cell (expression determined by quantitative RT-PCR, highest expression among different prostate cancer cell lines); PNT-1A cell (expression determined by quantitative RT-PCR)
Cloning: recombinant human matriptase protease domain is expressed in Escherichia coli and Saccharomyces cerevisiae
Names used: matriptase

Miyake, Y.; Tsuzuki, S.; Mochida, S.; Fushiki, T.; Inouye, K. The role of asparagine-linked glycosylation site on the catalytic domain of matriptase in its zymogen activation (2010), Biochim. Biophys. Acta, 1804, 156-165.
Organisms: Rattus norvegicus
Substrates and products: methylsulfonyl-D-cyclohexyltyrosylglycyl-arginine-p-nitroanilide + H2O -> methylsulfonyl-D-cyclohexyltyrosylglycyl-arginine + p-nitroaniline
KM: 0.164 mM for methylsulfonyl-D-cyclohexyltyrosylglycyl-arginine-p-nitroanilide (construct consisting of the catalytic domain of matriptase bearing a N772Q mutation fused to Myc-epitope-hexahistidine tag at its carboxyl-terminus treated with recombinant enterokinase); 0.188 mM for methylsulfonyl-D-cyclohexyltyrosylglycyl-arginine-p-nitroanilide (construct consisting of the catalytic domain of matriptase fused to Myc-epitope-hexahistidine tag at its carboxyl-terminus treated with recombinant enterokinase); 0.2 mM for methylsulfonyl-D-cyclohexyltyrosylglycyl-arginine-p-nitroanilide (full-length rat matriptase with Myc-epitope-hexahistidine tag at its carboxyl-terminus); 0.228 mM for methylsulfonyl-D-cyclohexyltyrosylglycyl-arginine-p-nitroanilide (construct consisting of the catalytic domain of matriptase fused to Myc-epitope-hexahistidine tag at its carboxyl-terminus treated with recombinant enterokinase and glycopeptidase F)
kcat: 1.5 s-1 for methylsulfonyl-D-cyclohexyltyrosylglycyl-arginine-p-nitroanilide (construct consisting of the catalytic domain of matriptase bearing a N772Q mutation fused to Myc-epitope-hexahistidine tag at its carboxyl-terminus treated with recombinant enterokinase); 59 s-1 for methylsulfonyl-D-cyclohexyltyrosylglycyl-arginine-p-nitroanilide (full-length rat matriptase with Myc-epitope-hexahistidine tag at its carboxyl-terminus); 91 s-1 for methylsulfonyl-D-cyclohexyltyrosylglycyl-arginine-p-nitroanilide (construct consisting of the catalytic domain of matriptase fused to Myc-epitope-hexahistidine tag at its carboxyl-terminus treated with recombinant enterokinase); 103 s-1 for methylsulfonyl-D-cyclohexyltyrosylglycyl-arginine-p-nitroanilide (construct consisting of the catalytic domain of matriptase fused to Myc-epitope-hexahistidine tag at its carboxyl-terminus treated with recombinant enterokinase and glycopeptidase F)
kcat/KM: 9.45 mM-1 s-1 for methylsulfonyl-D-cyclohexyltyrosylglycyl-arginine-p-nitroanilide (construct consisting of the catalytic domain of matriptase bearing a N772Q mutation fused to Myc-epitope-hexahistidine tag at its carboxyl-terminus treated with recombinant enterokinase); 290 mM-1 s-1 for methylsulfonyl-D-cyclohexyltyrosylglycyl-arginine-p-nitroanilide (full-length rat matriptase with Myc-epitope-hexahistidine tag at its carboxyl-terminus); 454 mM-1 s-1 for methylsulfonyl-D-cyclohexyltyrosylglycyl-arginine-p-nitroanilide (construct consisting of the catalytic domain of matriptase fused to Myc-epitope-hexahistidine tag at its carboxyl-terminus treated with recombinant enterokinase and glycopeptidase F); 484 mM-1 s-1 for methylsulfonyl-D-cyclohexyltyrosylglycyl-arginine-p-nitroanilide (construct consisting of the catalytic domain of matriptase fused to Myc-epitope-hexahistidine tag at its carboxyl-terminus treated with recombinant enterokinase)
Post-translational modification: glycoprotein (catalytic domain is N-glycosylated at Asn772); proteolytic modification (matriptase is post-translationally processed by cleavage with unknown proteases between Gly149 and Ser150 within the sea-urchin sperm protein-enterokinase-agrin (SEA) domain)
Variants: a construct consisting of the catalytic domain of matriptase fused to Myc-epitope-hexahistidine tag at its carboxyl-terminus shows comparable kinetic activity to the full-length rat matriptase toward peptide substrate methylsulfonyl-D-cyclohexyltyrosylglycyl-arginine-p-nitroanilide acetate; N772Q (Asn772 is N-glycosylated. Mutant N772Q consisting of the catalytic domain of matriptase bearing a N772Q mutation fused to Myc-epitope-hexahistidine tag at its carboxyl-terminus is not detected in the medium conditioned by transfected cells but is on the cell surface and purified mutant N772Q exhibits markedly reduced activity toward peptide substrate methylsulfonyl-D-cyclohexyltyrosylglycyl-arginine-p-nitroanilide acetate); S805A (mutant is unable to undergo activation when expressed in MDCK cells)
Molecular weight: 33000 Da (SDS-PAGE, reducing condition, protease inhibitor cocktail, Western blotting using an anti-myc antibody in a sample of medium, two bands 93 kDa and 33 kDa are visible, 33 kDa fragment is a cleavage product of the carboxyl-terminal part); 43000 Da (under non-reducing conditions in a sample of medium three bands 61 kDa, 55 kDa, 43 kDa are visible using Western blotting with a anti-myc antibody); 55000 Da (under non-reducing conditions in a sample of medium three bands 61 kDa, 55 kDa, 43 kDa are visible using Western blotting with a anti-myc antibody); 61000 Da (under non-reducing conditions in a sample of medium three bands 61 kDa, 55 kDa, 43 kDa are visible using Western blotting with a anti-myc antibody); 93000 Da (SDS-PAGE, reducing condition, protease inhibitor cocktail, Western blotting using an anti-myc antibody in a sample of medium, two bands 93 kDa and 33 kDa are visible. 93 kDa fragment represents released single-chain carboxyl-terminal part)
pH optimum: 7.5 (assay at)
Temperature optimum: 37 °C (assay at)
Cloning: expressed in mammalian cells as a full-length rat matriptase with Myc-epitope-hexahistidine tag at its carboxyl-terminus
Purification: purified from the conditioned medium using Ni-NTA chromatography
Names used: matriptase

Tsuzuki, S.; Miyake, Y.; Inouye, K.; Fushiki, T. The occurrence of matriptase C-terminal fragments on the apical and basolateral sides of Madin-Darby canine kidney epithelial cells (2009), Biosci. Biotechnol. Biochem., 73, 2538-2540.
Organisms: Rattus norvegicus
Localisation: apical plasma membrane (matriptase C-terminal fragment molecules are delivered to both the apical and the basolateral side of Madin-Darby canine kidney cells); basolateral plasma membrane (the N-terminal fragment part occurs on the basolateral side but poorly on the apical siden when expresssed in Madin-Darby canine kidney cells. Matriptase C-terminal fragment molecules are delivered to both the apical and the basolateral side of Madin-Darby canine kidney cells)
Post-translational modification: proteolytic modification (matriptase is post-translationally processed via cleavage after Gly149. The N-terminal fragment part occurs on the basolateral side but poorly on the apical siden when expresssed in Madin-Darby canine kidney cells. Matriptase C-terminal fragment molecules are delivered to both the apical and the basolateral side of Madin-Darby canine kidney cells)
Molecular weight: 33000 Da (SDS-PAGE and Western blot, reducing conditions, proteolytically active, disulfide two-chain matriptase C-terminal fragment found in both the apical and basolateral media of stably transfected Madin-Darby canine kidney cells); 93000 Da (SDS-PAGE and Western blot, reducing conditions, proteolytically inactive, single-chain matriptase C-terminal fragment found in both the apical and basolateral media of stably transfected Madin-Darby canine kidney cells)
Cloning: full-length rat matriptase is expressed with a myc-epitope and a hexahistidine tag at its C-terminus in stably transfected Madin-Darby canine kidney cells
Names used: matriptase

Tsuzuki, S.; Murai, N.; Miyake, Y.; Inouye, K.; Fushiki, T. The structural requirements of matriptase in its ectodomain release in polarized epithelial cells (2010), Biosci. Biotechnol. Biochem., 74, 1295-1297.
Organisms: Rattus norvegicus
Post-translational modification: proteolytic modification (matriptase is processed post-translationally via cleavage between Gly149 and Ser150, the C-terminal fragment Ser150-Val855 is released from the cell surface)
Variants: DELTA1-603 (variant in which the catalytic domain and its N-terminal spacer region (Cys604-Val855) are deleted from matriptase: variant indicates that the catalytic domain is critical for the release of the C-terminal fragment from the cell surface); G149N (mutant G149 fused to Myc-epitope-hexahistidine tag at its carboxyl-terminus. This mutant is impaired with respect to the generation of an N-terminus at Ser-150. When probed with an anti-Myc antibody no signals for matriptase C-terminal fragment is detected)
Cloning: expressed in Madin-Darby canine kidney cell line as a full-length rat matriptase with Myc-epitope-hexahistidine tag at its carboxyl-terminus
Names used: matriptase

Miyake, Y.; Tsuzuki, S.; Fushiki, T.; Inouye, K. Matriptase does not require hepatocyte growth factor activator inhibitor type-1 for activation in an epithelial cell expression model (2010), Biosci. Biotechnol. Biochem., 74, 848-850.
Organisms: Rattus norvegicus
Activators (+): it is shown that hepatocyte growth factor activator inhibitor type-1 is not required for activation of matriptase in stably transfected Madin-Darby canine kidney cells
Inhibitors (-): Aprotinin; hepatocyte growth factor activator inhibitor type-1
Function: physiological function (hepatocyte growth factor activator inhibitor type-1 is not required for activation of matriptase in stably transfected Madin-Darby canine kidney cells)
Post-translational modification: proteolytic modification (matriptase is processed post-translationally via cleavage between Gly149 and Ser150. The C-terminal fragment Ser150-Val855 occurs abundantly in the conditioned medium)
Molecular weight: 28000 Da (Western blot analysis using conditioned medium, catalytic domain of proteolytically active two-chain matriptase C-terminal fragment); 90000 Da (Western blot analysis using conditioned medium, proteolytically inactive single-chain C-terminal fragment)
Cloning: full-length rat matriptase is expressed with a myc-epitope and a hexahistidine tag at its C-terminus in stably transfected Madin-Darby canine kidney cells
Names used: matriptase

Truksa, J.; Gelbart, T.; Peng, H.; Beutler, E.; Beutler, B.; Lee, P. Suppression of the hepcidin-encoding gene Hamp permits iron overload in mice lacking both hemojuvelin and matriptase-2/TMPRSS6 (2009), Br. J. Haematol., 147, 571-581.
Organisms: Mus musculus
Natural substrates and products: hemojuvelin + H2O -> ?
Function: malfunction (mice lacking the protease domain of matriptase-2 are crossed with mice lacking hemojuvelin in order to examine the relationship between hemojuvelin and matriptase-2 in vivo. Mice lacking functional matriptase-2 and hemojuvelin exhibit low Hamp (Hepcidin encoding gene) expression, high serum and liver iron, and high transferrin saturation. Double mutant mice also exhibit lower levels of iron in the heart compared to hemojuvelin-deficient mice, demonstrating a possible cardioprotective effect resulting from the loss of matriptase-2)
Names used: matriptase

Murai, N.; Miyake, Y.; Tsuzuki, S.; Inouye, K.; Fushiki, T. Involvement of the cytoplasmic juxtamembrane region of matriptase in its exclusive localization to the basolateral membrane domain of Madin-Darby canine kidney epithelial cells (2009), Cytotechnology, 59, 169-176.
Organisms: Rattus norvegicus
Source tissue: enterocyte (occurs exclusively on the basolateral membrane of enterocytes)
Variants: a full-length rat matriptase and a chimera consisting of the cytoplasmic and transmembrane regions of the matriptase and green fluorescent protein (designated as 1-86GFP) are found to localize exclusively to the basolateral membrane domain when expressed in Madin-Darby canine kidney epithelial cells
Cloning: expressed as a GFP fusion protein in Madin-Darby canine kidney epithelial cells
Names used: matriptase

Miyake, Y.; Tsuzuki, S.; Yasumoto, M.; Fushiki, T.; Inouye, K. Requirement of the activity of hepatocyte growth factor activator inhibitor type 1 for the extracellular appearance of a transmembrane serine protease matriptase in monkey kidney COS-1 cells (2009), Cytotechnology, 60, 95-103.
Organisms: Rattus norvegicus
Inhibitors (-): hepatocyte growth factor activator inhibitor type 1 (physiological inhibitor of matriptase. Hepatocyte growth factor activator inhibitor type 1 (HAI-1) is required for the extracellular appearance of the protease in an expression system using a monkey kidney COS-1 cell line. In COS-1 cells co-expressing a variant form of HAI-1 without the responsible inhibition domain, matriptase does not appear in the conditioned medium); hepatocyte growth factor activator inhibitor type I (hepatocyte growth factor activator inhibitor type I (HAI-1) is shown to be required for the extracellular appearance of matriptase using COS-1 cells. Co-expression of recombinant variants of HAI-1 with the inhibition activity toward matriptase, including a variant consisting only of Kunitz domain I (the domain responsible for inhibition of matriptase), allows for the appearance of matriptase in the conditioned medium, whereas that of the variants without the inhibitory activity does not)
Expression: up-regulated (wild-type matriptase is detected rarely when expressed alone in COS-1 cells, but co-expression of hepatocyte growth factor activator inhibitor type I allowed the detection)
Post-translational modification: proteolytic modification; proteolytic modification (matriptase is processed post-translationally via cleavage with an unknown intracellular processing enzyme after Gly149 within the SEA domain and that the C-terminal part (Ser150-Val855) is associated with cell membranes via anchoring with the N-terminal part)
Molecular weight: 28000 Da (SDS-PAGE under reducing conditions followed by Western blotting using an anti-matriptase catalytic domain antibody, activated C-terminal part consiting of the catalytic domain); 28000 Da (SDS-PAGE under reducing conditions followed by Western blotting using an anti-matriptase catalytic domain antibody, activated form of matriptase); 90000 Da (SDS-PAGE under reducing conditions followed by Western blotting using an anti-matriptase catalytic domain antibody, non-activated C-terminal part); 90000 Da (SDS-PAGE under reducing conditions followed by Western blotting using an anti-matriptase catalytic domain antibody, non-activated form of matriptase)
Cloning: expresed in COS-1 cells. Wild-type WT-matriptase is detected rarely when expressed alone but co-expression with hepatocyte growth factor activator inhibitor type 1 allowed the detection. Matriptase expression is detected abundantly from the conditioned medium but poorly from a cell membrane-enriched fraction in the co-expression; expressed in COS-1 cells
Names used: matriptase

Mochida, S.; Tsuzuki, S.; Yasumoto, M.; Inouye, K.; Fushiki, T. Secreted expression of pseudozymogen forms of recombinant matriptase in Pichia pastoris (2009), Enzyme Microb. Technol., 45, 288-294.
Organisms: Rattus norvegicus
Substrates and products: acetyl-Lys-Thr-Lys-Gln-Leu-Arg-methyl-coumaryl-7-amide + H2O -> acetyl-Lys-Thr-Lys-Gln-Leu-Arg + 7-amino-4-methylcoumarin (relative activity: 19% using engineered L-matriptase (secreted variant of matriptase activated by recombinant enterokinase), relative activity: 16% using engineered pseudozymogen His6t-S-CD (consisting of a spacer and the catalytical domain with an N-terminal His6-tag and a cleavage site for activation by enterokinase)); methylsulfonyl-D-cyclohexyltyrosyl-glycyl-arginine-p-nitroanilide + H2O -> methylsulfonyl-D-cyclohexyltyrosyl-glycyl-arginine + p-nitroaniline; t-butyloxycarbonyl-Asp-Pro-Arg-methyl-coumaryl-7-amide + H2O -> t-butyloxycarbonyl-Asp-Pro-Arg + 7-amino-4-methylcoumarin (relative activity: 66% using engineered L-matriptase (secreted variant of matriptase activated by recombinant enterokinase), relative activity: 69% using engineered pseudozymogen His6t-S-CD (consisting of a spacer and the catalytical domain with an N-terminal His6-tag and a cleavage site for activation by enterokinase)); t-butyloxycarbonyl-Gln-Ala-Arg-methyl-coumaryl-7-amide + H2O -> t-butyloxycarbonyl-Gln-Ala-Arg + 7-amino-4-methylcoumarin (relative activity: 100%, using engineered L-matriptase (secreted variant of matriptase activated by recombinant enterokinase) or engineered pseudozymogen His6t-S-CD (consisting of a spacer and the catalytical domain with an N-terminal His6-tag and a cleavage site for activation by enterokinase)); t-butyloxycarbonyl-Glu-Gly-Arg-methyl-coumaryl-7-amide + H2O -> t-butyloxycarbonyl-Glu-Gly-Arg + 7-amino-4-methylcoumarin (relative activity: 29% using engineered L-matriptase (secreted variant of matriptase activated by recombinant enterokinase), relative activity: 31% using engineered pseudozymogen His6t-S-CD (consisting of a spacer and the catalytical domain with an N-terminal His6-tag and a cleavage site for activation by enterokinase)); t-butyloxycarbonyl-Leu-Gly-Arg-methyl-coumaryl-7-amide + H2O -> t-butyloxycarbonyl-Leu-Gly-Arg + 7-amino-4-methylcoumarin (relative activity: 28% using engineered L-matriptase (secreted variant of matriptase activated by recombinant enterokinase), relative activity: 28% using engineered pseudozymogen His6t-S-CD (consisting of a spacer and the catalytical domain with an N-terminal His6-tag and a cleavage site for activation by enterokinase)); t-butyloxycarbonyl-Phe-Ser-Arg-methyl-coumaryl-7-amide + H2O -> t-butyloxycarbonyl-Phe-Ser-Arg + 7-amino-4-methylcoumarin (relative activity: 12% using engineered L-matriptase (secreted variant of matriptase activated by recombinant enterokinase), relative activity: 13% using engineered pseudozymogen His6t-S-CD (consisting of a spacer and the catalytical domain with an N-terminal His6-tag and a cleavage site for activation by enterokinase))
KM: 0.17 mM for methylsulfonyl-D-cyclohexyltyrosyl-glycyl-arginine-p-nitroanilide (pseudozymogen His6t-S-CD consisting of a spacer and the catalytical domain with an N-terminal His6-tag and a cleavage site for activation by enterokinase is used); 0.19 mM for methylsulfonyl-D-cyclohexyltyrosyl-glycyl-arginine-p-nitroanilide (engineered L-matriptase (secreted variant of matriptase activated by recombinant enterokinase))
kcat: 59 s-1 for methylsulfonyl-D-cyclohexyltyrosyl-glycyl-arginine-p-nitroanilide (engineered L-matriptase (secreted variant of matriptase activated by recombinant enterokinase)); 59 s-1 for methylsulfonyl-D-cyclohexyltyrosyl-glycyl-arginine-p-nitroanilide (pseudozymogen His6t-S-CD consisting of a spacer and the catalytical domain with an N-terminal His6-tag and a cleavage site for activation by enterokinase is used)
kcat/KM: 310 mM-1 s-1 for methylsulfonyl-D-cyclohexyltyrosyl-glycyl-arginine-p-nitroanilide (engineered L-matriptase (secreted variant of matriptase activated by recombinant enterokinase)); 350 mM-1 s-1 for methylsulfonyl-D-cyclohexyltyrosyl-glycyl-arginine-p-nitroanilide (pseudozymogen His6t-S-CD consisting of a spacer and the catalytical domain with an N-terminal His6-tag and a cleavage site for activation by enterokinase is used)
Post-translational modification: proteolytic modification
Variants: engineered L-Matriptase is a secreted variant of r-matriptase in which the cytosolic, signal anchor, and stem domains (Met1-Asp603) are replaced with the human immunoglobulin kappa-chain signal peptide and S-tag (ST). L-Matriptase is produced in CHO-K1 cells and is converted to an active form via cleavage with recombinant enterokinase; four matriptase pseudozymogens containing at least the catalytic domain are constructed. Each plasmid is expressed as His-tagged fusion proteins and contains a site for activation by recombinant enterokinase. Pseudozymogens with His6-tag at their C-termini form multimers linked by intermolecular disulfide bonds. After treatment with r-EK, they exhibit no detectable hydrolytic activity. Designated pseudozymogen His6t-S-CD consisting of a spacer and the catalytical domain with an N-terminal His6-tag is secreted as a monomer. After recombinant enterokinase treatment pseudozymogen His6t-S-CD exhibits enzymatic activity comparable to secreted variant L-matriptase
Molecular weight: 30000 Da (SDS-PAGE reducing conditions and Western blot using anti-rat matriptase catalytic domain anibody, designated pseudozymogen His6t-S-CD consisting of a spacer and the catalytical domain with an N-terminal His6-tag and a cleavage site for activation by enterokinase, after cleavage with enterokinase); 32000 Da (SDS-PAGE reducing and non-reducing conditions and Western blot using anti-rat matriptase catalytic domain anibody, designated pseudozymogen His6t-S-CD consisting of a spacer and the catalytical domain with an N-terminal His6-tag and a cleavage site for activation by enterokinase, before cleavage with enterokinase)
Temperature optimum: 37 °C (assay at)
Cloning: pseudozymogen forms of recombinant matriptase are expressed in Pichia pastoris and in CHO cells
Names used: matriptase

Ramsay, A.J.; Quesada, V.; Sanchez, M.; Garabaya, C.; Sarda, M.P.; Baiget, M.; Remacha, A.; Velasco, G.; Lopez-Otin, C. Matriptase-2 mutations in iron-refractory iron deficiency anemia patients provide new insights into protease activation mechanisms (2009), Hum. Mol. Genet., 18, 3673-3683.
Organisms: Homo sapiens
Function: malfunction (two novel heterozygous mutations are described within the matriptase-2 gene of monozygotic twin girls exhibiting an iron-refractory iron deficiency anemia phenotype. A frameshift mutation (P686fs) caused by the insertion of the four nucleotides CCCC in exon 16 (2172_2173insCCCC) that is predicted to terminate translation before the catalytic serine. A di-nucleotide substitution c.467C to A and c.468C to T in exon 3 that causes the missense mutation A118D in the sea urchin sperm protein, enteropeptidase, agrin (SEA) domain of the extracellular stem region of matriptase-2)
Variants: A118D (mutation causes an intra-molecular structural imbalance that impairs matriptase-2 activation)
Names used: matriptase-2; TMPRSS6

Napp, J.; Dullin, C.; Mueller, F.; Uhland, K.; Petri, J.B.; van de Locht, A.; Steinmetzer, T.; Alves, F. Time-domain in vivo near infrared fluorescence imaging for evaluation of matriptase as a potential target for the development of novel, inhibitor-based tumour therapies (2010), Int. J. Cancer, 127, 1958-1974.
Organisms: Homo sapiens
Substrates and products: (DY-681)-Gly-Arg-Gln-Ser-Arg-Ala-Ile-Lys (DY-681)-NH + H2O -> ? (synthetic substrate, peptide sequence is derived from one of the preferred matriptase cleavage sequences, P4(Arg/Lys)-P3(Xxx)-P2(Ser)-P1(Arg)-P10(Ala), where Xxx is a nonbasic amino acid)
Expression: up-regulated (RT-PACR analysis reveal a 1000fold higher matriptase expression in human pancreatic adenocarcinoma AsPC-1 cells than in the MDA-MB-435S cells)
Source tissue: MDA-MB-435 cell (RT-PCR analysis reveal a 1000fold higher matriptase expression in human pancreatic adenocarcinoma AsPC-1 cells than in the MDA-MB-435S cells); PC-1 cell (RT-PCR analysis reveal a 1000fold higher matriptase expression in human pancreatic adenocarcinoma AsPC-1 cells than in the MDA-MB-435S cells)
Molecular weight: 95000 Da (Western blot analysis, reducing conditions)
Application: medicine (time-domain near infrared fluorescence (NIRF) imaging is applied to characterize expression and activity of matriptase in vivo in an orthotopic AsPC-1 pancreatic tumor model in nude mice. Strong expression and tumor-specific binding of intravenously injected antimatriptase antibody only to primary AsPC-1 tumors and their metastases is shown. Using a synthetic substrate it is shown that matriptase is proteolytically active in vitro as well as in vivo in tumor-bearing mice, and that application of synthetic active-site inhibitors can efficiently inhibit its proteolytic activity for at least 24 h)
Names used: matriptase

Uhland, K.; Siphos, B.; Arkona, C.; Schuster, M.; Petri, B.; Steinmetzer, P.; Mueller, F.; Schweinitz, A.; Steinmetzer, T.; Van De Locht, A. Use of IHC and newly designed matriptase inhibitors to elucidate the role of matriptase in pancreatic ductal adenocarcinoma (2009), Int. J. Oncol., 35, 347-357.
Organisms: Homo sapiens
Inhibitors (-): 3-(3-[4-(2-aminoethyl)piperidin-1-yl]-2-[[(4'-ethylbiphenyl-3-yl)sulfonyl]amino]-3-oxopropyl)benzenecarboximidamide (inhibitor completely prevents matriptase zymogen activation in human adenocarcinoma cell lines AsPC-1 and BxPC-3. Pro-urokinase-type plasminogen activator activation is completely abolished by matriptase inhibition. Matriptase inhibitors reduce the phosphorylation of the HGF receptor/cMet and the overall cellular invasiveness of the human pancreatic adenocarcinoma cell line AsPC-1); 3-[(2S)-3-[4-(2-aminoethyl)piperidin-1-yl]-2-([[3-(6-amino-2,3,4,5-tetrahydropyridin-3-yl)phenyl]sulfonyl]amino)-3-oxopropyl]benzenecarboximidamide (inhibitor completely prevents matriptase zymogen activation in human adenocarcinoma cell lines AsPC-1 and BxPC-3. Pro-urokinase-type plasminogen activator activation is completely abolished by matriptase inhibition. Matriptase inhibitors reduce the phosphorylation of the HGF receptor/cMet and the overall cellular invasiveness of the human pancreatic adenocarcinoma cell line AsPC-1); 4-(1-[3-carbamimidoyl-N-[(4'-ethylbiphenyl-3-yl)sulfonyl]-L-phenylalanyl]piperidin-4-yl)-N-methylbutanamide (inhibitor completely prevents matriptase zymogen activation in human adenocarcinoma cell lines AsPC-1 and BxPC-3. Pro-urokinase-type plasminogen activator activation is completely abolished by matriptase inhibition. Matriptase inhibitors reduce the phosphorylation of the HGF receptor/cMet and the overall cellular invasiveness of the human pancreatic adenocarcinoma cell line AsPC-1); 4-([1-[(2S)-3-(3-carbamimidoylphenyl)-2-[[(4-cyclohexylphenyl)sulfonyl]amino]propanoyl]piperidin-4-yl]carbonyl)piperidine-1-carboximidamide (inhibitor completely prevents matriptase zymogen activation in human adenocarcinoma cell lines AsPC-1 and BxPC-3. Pro-urokinase-type plasminogen activator activation is completely abolished by matriptase inhibition. Matriptase inhibitor reduce the phosphorylation of the HGF receptor/cMet and the overall cellular invasiveness of the human pancreatic adenocarcinoma cell line AsPC-1); benzyl 4-(N-[[3-(beta-alanylamino)phenyl]sulfonyl]-3-carbamimidoyl-L-phenylalanyl)piperazine-1-carboxylate (inhibitor completely prevents matriptase zymogen activation in human adenocarcinoma cell lines AsPC-1 and BxPC-3. Pro-urokinase-type plasminogen activator activation is completely abolished by matriptase inhibition. Matriptase inhibitors reduce the phosphorylation of the HGF receptor/cMet and the overall cellular invasiveness of the human pancreatic adenocarcinoma cell line AsPC-1); N-(3-[[(2S)-1-[4-(2-aminoethyl)piperidin-1-yl]-3-(3-carbamimidoylphenyl)-1-oxopropan-2-yl]sulfamoyl]phenyl)-beta-alaninamide (inhibitor completely prevents matriptase zymogen activation in human adenocarcinoma cell lines AsPC-1 and BxPC-3. Pro-urokinase-type plasminogen activator activation is completely abolished by matriptase inhibition. Matriptase inhibitors reduce the phosphorylation of the HGF receptor/cMet and the overall cellular invasiveness of the human pancreatic adenocarcinoma cell line AsPC-1); N-(3-[[(2S)-3-(3-carbamimidoylphenyl)-1-oxo-1-(piperazin-1-yl)propan-2-yl]sulfamoyl]phenyl)-beta-alaninamide (inhibitor completely prevents matriptase zymogen activation in human adenocarcinoma cell lines AsPC-1 and BxPC-3. Pro-urokinase-type plasminogen activator activation is completely abolished by matriptase inhibition. Matriptase inhibitors reduce the phosphorylation of the HGF receptor/cMet and the overall cellular invasiveness of the human pancreatic adenocarcinoma cell line AsPC-1)
Ki: 0.0000001 mM for 3-[(2S)-3-[4-(2-aminoethyl)piperidin-1-yl]-2-([[3-(6-amino-2,3,4,5-tetrahydropyridin-3-yl)phenyl]sulfonyl]amino)-3-oxopropyl]benzenecarboximidamide; 0.0000025 mM for 3-(3-[4-(2-aminoethyl)piperidin-1-yl]-2-[[(4'-ethylbiphenyl-3-yl)sulfonyl]amino]-3-oxopropyl)benzenecarboximidamide; 0.0000038 mM for N-(3-[[(2S)-1-[4-(2-aminoethyl)piperidin-1-yl]-3-(3-carbamimidoylphenyl)-1-oxopropan-2-yl]sulfamoyl]phenyl)-beta-alaninamide; 0.0000061 mM for benzyl 4-(N-[[3-(beta-alanylamino)phenyl]sulfonyl]-3-carbamimidoyl-L-phenylalanyl)piperazine-1-carboxylate; 0.0000245 mM for 4-(1-[3-carbamimidoyl-N-[(4'-ethylbiphenyl-3-yl)sulfonyl]-L-phenylalanyl]piperidin-4-yl)-N-methylbutanamide; 0.000026 mM for 4-([1-[(2S)-3-(3-carbamimidoylphenyl)-2-[[(4-cyclohexylphenyl)sulfonyl]amino]propanoyl]piperidin-4-yl]carbonyl)piperidine-1-carboximidamide; 0.000036 mM for N-(3-[[(2S)-3-(3-carbamimidoylphenyl)-1-oxo-1-(piperazin-1-yl)propan-2-yl]sulfamoyl]phenyl)-beta-alaninamide
Expression: up-regulated (using immunohistochemistry a significant overexpression of matriptase is shown in pancreatic carcinoma compared to normal pancreatic ducts)
Source tissue: pancreatic duct; pancreatic ductal adenocarcinoma cell (using immunohistochemistry a significant overexpression of matriptase is shown in pancreatic carcinoma compared to normal pancreatic ducts); PC-1 cell; PC-3 cell
Names used: matriptase